Glycine receptor subunit beta (gene GLRB, UniProt Q9GJS9, BMDBP01867)

Organism: Bos taurus
Type: enzyme
General function: Involved in chloride ion binding
Specific function: Glycine receptors are ligand-gated chloride channels. GLRB does not form ligand-gated ion channels by itself, but is part of heteromeric ligand-gated chloride channels. Channel opening is triggered by extracellular glycine. Heteropentameric channels composed of GLRB and GLRA1 are activated by lower glycine levels than homopentameric GLRA1. Plays an important role in the down-regulation of neuronal excitability. Contributes to the generation of inhibitory postsynaptic currents.

Associated metabolites:
Glycine; Chlorine